Equation: 11-demethylbrucine + S-adenosyl-L-methionine = brucine + S-adenosyl-L-homocysteine + H(+)
Participants:
- 11-demethylbrucine [11-demethylbrucine(1+)]: CHEBI:231756; formula C22H25N2O4, charge 1; SMILES COc1cc2c(cc1O)N1C(=O)C[C@@H]3OCC=C4C[NH+]5CC[C@@]26[C@@H]1[C@H]3[C@H]4C[C@H]56
- S-adenosyl-L-methionine [S-adenosyl-L-methionine zwitterion]: CHEBI:59789; formula C15H23N6O5S, charge 1; SMILES C[S+](CC[C@H]([NH3+])C(=O)[O-])C[C@H]1O[C@@H](n2cnc3c(N)ncnc32)[C@H](O)[C@@H]1O
- brucine [brucine(1+)]: CHEBI:231757; formula C23H27N2O4, charge 1; SMILES COc1cc2c(cc1OC)[C@@]13CC[NH+]4CC5=CCO[C@H]6CC(=O)N2[C@H]1[C@H]6[C@H]5C[C@H]43
- S-adenosyl-L-homocysteine [S-adenosyl-L-homocysteine zwitterion]: CHEBI:57856; formula C14H20N6O5S, charge 0; SMILES Nc1ncnc2c1ncn2[C@@H]1O[C@H](CSCC[C@H]([NH3+])C(=O)[O-])[C@@H](O)[C@H]1O
- H(+) [hydron]: CHEBI:15378; formula H, charge 1; SMILES [H+]
Reaction SMILES (left to right): COC1=C(O)C=C2C(=C1)[C@@]13CC[NH+]4CC5=CCO[C@H]6CC(=O)N2[C@H]1[C@H]6[C@H]5C[C@H]43.C[S+](CC[C@H]([NH3+])C(=O)[O-])C[C@H]1O[C@@H](N2C=NC3=C2N=CN=C3N)[C@H](O)[C@@H]1O>>COC1=C(OC)C=C2C(=C1)N1C(=O)C[C@@H]3OCC=C4C[NH+]5CC[C@@]26[C@@H]1[C@H]3[C@H]4C[C@H]56.NC1=NC=NC2=C1N=CN2[C@@H]1O[C@H](CSCC[C@H]([NH3+])C(=O)[O-])[C@@H](O)[C@H]1O.[H+]
Status: approved, chemically balanced.

Enzymes curated in Swiss-Prot (1 proteins, 1 organisms):
- Strychnos nux-vomica (Poison nut) (Strychnine tree): OMT (P0DO86; physiological direction left-to-right; experimental; PMID:35794473)

Literature: PMID:35794473

Enzyme classification: EC 2.1.1.397, hydroxystrychnine O-methyltransferase
Cross-references: MetaCyc RXN-24563; KEGG R13341
Rhea entry RHEA:80943.
